# MARCHF8
Organism: Homo sapiens
Identifier: Q5T0T0
Protein name: E3 ubiquitin-protein ligase MARCHF8

Regulation collected from pathway and interaction resources:
1. BIRC6+RPS27A complex activates MARCHF8 [SIGNOR; PMID 34199813]
2. BIRC6+UBA52 complex activates MARCHF8 [SIGNOR; PMID 34199813]
3. BIRC6+UBB complex activates MARCHF8 [SIGNOR; PMID 34199813]
4. BIRC6+UBC complex activates MARCHF8 [SIGNOR; PMID 34199813]
5. RPS27A+UBE2A complex activates MARCHF8 [SIGNOR; PMID 34199813]
6. RPS27A+UBE2B complex activates MARCHF8 [SIGNOR; PMID 34199813]
7. RPS27A+UBE2C complex activates MARCHF8 [SIGNOR; PMID 34199813]
8. RPS27A+UBE2D1 complex activates MARCHF8 [SIGNOR; PMID 34199813]
9. RPS27A+UBE2D2 complex activates MARCHF8 [SIGNOR; PMID 34199813]
10. RPS27A+UBE2D3 complex activates MARCHF8 [SIGNOR; PMID 34199813]
11. RPS27A+UBE2D4 complex activates MARCHF8 [SIGNOR; PMID 34199813]
12. RPS27A+UBE2E1 complex activates MARCHF8 [SIGNOR; PMID 34199813]
13. RPS27A+UBE2E2 complex activates MARCHF8 [SIGNOR; PMID 34199813]
14. RPS27A+UBE2E3 complex activates MARCHF8 [SIGNOR; PMID 34199813]
15. RPS27A+UBE2G1 complex activates MARCHF8 [SIGNOR; PMID 34199813]
16. RPS27A+UBE2G2 complex activates MARCHF8 [SIGNOR; PMID 34199813]
17. RPS27A+UBE2H complex activates MARCHF8 [SIGNOR; PMID 34199813]
18. RPS27A+UBE2I complex activates MARCHF8 [SIGNOR; PMID 34199813]
19. RPS27A+UBE2J1 complex activates MARCHF8 [SIGNOR; PMID 34199813]
20. RPS27A+UBE2J2 complex activates MARCHF8 [SIGNOR; PMID 34199813]
21. RPS27A+UBE2K complex activates MARCHF8 [SIGNOR; PMID 34199813]
22. RPS27A+UBE2L3 complex activates MARCHF8 [SIGNOR; PMID 34199813]
23. RPS27A+UBE2L5 complex activates MARCHF8 [SIGNOR; PMID 34199813]
24. RPS27A+UBE2L6 complex activates MARCHF8 [SIGNOR; PMID 34199813]
25. RPS27A+UBE2M complex activates MARCHF8 [SIGNOR; PMID 34199813]
26. RPS27A+UBE2N complex activates MARCHF8 [SIGNOR; PMID 34199813]
27. RPS27A+UBE2NL complex activates MARCHF8 [SIGNOR; PMID 34199813]
28. RPS27A+UBE2Q1 complex activates MARCHF8 [SIGNOR; PMID 34199813]
29. RPS27A+UBE2Q2 complex activates MARCHF8 [SIGNOR; PMID 34199813]
30. RPS27A+UBE2R2 complex activates MARCHF8 [SIGNOR; PMID 34199813]
31. RPS27A+UBE2S complex activates MARCHF8 [SIGNOR; PMID 34199813]
32. RPS27A+UBE2T complex activates MARCHF8 [SIGNOR; PMID 34199813]
33. RPS27A+UBE2U complex activates MARCHF8 [SIGNOR; PMID 34199813]
34. RPS27A+UBE2V1 complex activates MARCHF8 [SIGNOR; PMID 34199813]
35. RPS27A+UBE2V2 complex activates MARCHF8 [SIGNOR; PMID 34199813]
36. RPS27A+UBE2W complex activates MARCHF8 [SIGNOR; PMID 34199813]
37. RPS27A+UBE2Z complex activates MARCHF8 [SIGNOR; PMID 34199813]
38. UBA52+UBE2A complex activates MARCHF8 [SIGNOR; PMID 34199813]
39. UBA52+UBE2B complex activates MARCHF8 [SIGNOR; PMID 34199813]
40. UBA52+UBE2C complex activates MARCHF8 [SIGNOR; PMID 34199813]
41. UBA52+UBE2D1 complex activates MARCHF8 [SIGNOR; PMID 34199813]
42. UBA52+UBE2D2 complex activates MARCHF8 [SIGNOR; PMID 34199813]
43. UBA52+UBE2D3 complex activates MARCHF8 [SIGNOR; PMID 34199813]
44. UBA52+UBE2D4 complex activates MARCHF8 [SIGNOR; PMID 34199813]
45. UBA52+UBE2E1 complex activates MARCHF8 [SIGNOR; PMID 34199813]
46. UBA52+UBE2E2 complex activates MARCHF8 [SIGNOR; PMID 34199813]
47. UBA52+UBE2E3 complex activates MARCHF8 [SIGNOR; PMID 34199813]
48. UBA52+UBE2G1 complex activates MARCHF8 [SIGNOR; PMID 34199813]
49. UBA52+UBE2G2 complex activates MARCHF8 [SIGNOR; PMID 34199813]
50. UBA52+UBE2H complex activates MARCHF8 [SIGNOR; PMID 34199813]
51. UBA52+UBE2I complex activates MARCHF8 [SIGNOR; PMID 34199813]
52. UBA52+UBE2J1 complex activates MARCHF8 [SIGNOR; PMID 34199813]
53. UBA52+UBE2J2 complex activates MARCHF8 [SIGNOR; PMID 34199813]
54. UBA52+UBE2K complex activates MARCHF8 [SIGNOR; PMID 34199813]
55. UBA52+UBE2L3 complex activates MARCHF8 [SIGNOR; PMID 34199813]
56. UBA52+UBE2L5 complex activates MARCHF8 [SIGNOR; PMID 34199813]
57. UBA52+UBE2L6 complex activates MARCHF8 [SIGNOR; PMID 34199813]
58. UBA52+UBE2M complex activates MARCHF8 [SIGNOR; PMID 34199813]
59. UBA52+UBE2N complex activates MARCHF8 [SIGNOR; PMID 34199813]
60. UBA52+UBE2NL complex activates MARCHF8 [SIGNOR; PMID 34199813]
61. UBA52+UBE2Q1 complex activates MARCHF8 [SIGNOR; PMID 34199813]
62. UBA52+UBE2Q2 complex activates MARCHF8 [SIGNOR; PMID 34199813]
63. UBA52+UBE2R2 complex activates MARCHF8 [SIGNOR; PMID 34199813]
64. UBA52+UBE2S complex activates MARCHF8 [SIGNOR; PMID 34199813]
65. UBA52+UBE2T complex activates MARCHF8 [SIGNOR; PMID 34199813]
66. UBA52+UBE2U complex activates MARCHF8 [SIGNOR; PMID 34199813]
67. UBA52+UBE2V1 complex activates MARCHF8 [SIGNOR; PMID 34199813]
68. UBA52+UBE2V2 complex activates MARCHF8 [SIGNOR; PMID 34199813]
69. UBA52+UBE2W complex activates MARCHF8 [SIGNOR; PMID 34199813]
70. UBA52+UBE2Z complex activates MARCHF8 [SIGNOR; PMID 34199813]
71. UBB+UBE2A complex activates MARCHF8 [SIGNOR; PMID 34199813]
72. UBB+UBE2B complex activates MARCHF8 [SIGNOR; PMID 34199813]
73. UBB+UBE2C complex activates MARCHF8 [SIGNOR; PMID 34199813]
74. UBB+UBE2D1 complex activates MARCHF8 [SIGNOR; PMID 34199813]
75. UBB+UBE2D2 complex activates MARCHF8 [SIGNOR; PMID 34199813]
76. UBB+UBE2D3 complex activates MARCHF8 [SIGNOR; PMID 34199813]
77. UBB+UBE2D4 complex activates MARCHF8 [SIGNOR; PMID 34199813]
78. UBB+UBE2E1 complex activates MARCHF8 [SIGNOR; PMID 34199813]
79. UBB+UBE2E2 complex activates MARCHF8 [SIGNOR; PMID 34199813]
80. UBB+UBE2E3 complex activates MARCHF8 [SIGNOR; PMID 34199813]
81. UBB+UBE2G1 complex activates MARCHF8 [SIGNOR; PMID 34199813]
82. UBB+UBE2G2 complex activates MARCHF8 [SIGNOR; PMID 34199813]
83. UBB+UBE2H complex activates MARCHF8 [SIGNOR; PMID 34199813]
84. UBB+UBE2I complex activates MARCHF8 [SIGNOR; PMID 34199813]
85. UBB+UBE2J1 complex activates MARCHF8 [SIGNOR; PMID 34199813]
86. UBB+UBE2J2 complex activates MARCHF8 [SIGNOR; PMID 34199813]
87. UBB+UBE2K complex activates MARCHF8 [SIGNOR; PMID 34199813]
88. UBB+UBE2L3 complex activates MARCHF8 [SIGNOR; PMID 34199813]
89. UBB+UBE2L5 complex activates MARCHF8 [SIGNOR; PMID 34199813]
90. UBB+UBE2L6 complex activates MARCHF8 [SIGNOR; PMID 34199813]
91. UBB+UBE2M complex activates MARCHF8 [SIGNOR; PMID 34199813]
92. UBB+UBE2N complex activates MARCHF8 [SIGNOR; PMID 34199813]
93. UBB+UBE2NL complex activates MARCHF8 [SIGNOR; PMID 34199813]
94. UBB+UBE2Q1 complex activates MARCHF8 [SIGNOR; PMID 34199813]
95. UBB+UBE2Q2 complex activates MARCHF8 [SIGNOR; PMID 34199813]
96. UBB+UBE2R2 complex activates MARCHF8 [SIGNOR; PMID 34199813]
97. UBB+UBE2S complex activates MARCHF8 [SIGNOR; PMID 34199813]
98. UBB+UBE2T complex activates MARCHF8 [SIGNOR; PMID 34199813]
99. UBB+UBE2U complex activates MARCHF8 [SIGNOR; PMID 34199813]
100. UBB+UBE2V1 complex activates MARCHF8 [SIGNOR; PMID 34199813]
101. UBB+UBE2V2 complex activates MARCHF8 [SIGNOR; PMID 34199813]
102. UBB+UBE2W complex activates MARCHF8 [SIGNOR; PMID 34199813]
103. UBB+UBE2Z complex activates MARCHF8 [SIGNOR; PMID 34199813]
104. UBC+UBE2A complex activates MARCHF8 [SIGNOR; PMID 34199813]
105. UBC+UBE2B complex activates MARCHF8 [SIGNOR; PMID 34199813]
106. UBC+UBE2C complex activates MARCHF8 [SIGNOR; PMID 34199813]
107. UBC+UBE2D1 complex activates MARCHF8 [SIGNOR; PMID 34199813]
108. UBC+UBE2D2 complex activates MARCHF8 [SIGNOR; PMID 34199813]
109. UBC+UBE2D3 complex activates MARCHF8 [SIGNOR; PMID 34199813]
110. UBC+UBE2D4 complex activates MARCHF8 [SIGNOR; PMID 34199813]
111. UBC+UBE2E1 complex activates MARCHF8 [SIGNOR; PMID 34199813]
112. UBC+UBE2E2 complex activates MARCHF8 [SIGNOR; PMID 34199813]
113. UBC+UBE2E3 complex activates MARCHF8 [SIGNOR; PMID 34199813]
114. UBC+UBE2G1 complex activates MARCHF8 [SIGNOR; PMID 34199813]
115. UBC+UBE2G2 complex activates MARCHF8 [SIGNOR; PMID 34199813]
116. UBC+UBE2H complex activates MARCHF8 [SIGNOR; PMID 34199813]
117. UBC+UBE2I complex activates MARCHF8 [SIGNOR; PMID 34199813]
118. UBC+UBE2J1 complex activates MARCHF8 [SIGNOR; PMID 34199813]
119. UBC+UBE2J2 complex activates MARCHF8 [SIGNOR; PMID 34199813]
120. UBC+UBE2K complex activates MARCHF8 [SIGNOR; PMID 34199813]
121. UBC+UBE2L3 complex activates MARCHF8 [SIGNOR; PMID 34199813]
122. UBC+UBE2L5 complex activates MARCHF8 [SIGNOR; PMID 34199813]
123. UBC+UBE2L6 complex activates MARCHF8 [SIGNOR; PMID 34199813]
124. UBC+UBE2M complex activates MARCHF8 [SIGNOR; PMID 34199813]
125. UBC+UBE2N complex activates MARCHF8 [SIGNOR; PMID 34199813]
126. UBC+UBE2NL complex activates MARCHF8 [SIGNOR; PMID 34199813]
127. UBC+UBE2Q1 complex activates MARCHF8 [SIGNOR; PMID 34199813]
128. UBC+UBE2Q2 complex activates MARCHF8 [SIGNOR; PMID 34199813]
129. UBC+UBE2R2 complex activates MARCHF8 [SIGNOR; PMID 34199813]
130. UBC+UBE2S complex activates MARCHF8 [SIGNOR; PMID 34199813]
131. UBC+UBE2T complex activates MARCHF8 [SIGNOR; PMID 34199813]
132. UBC+UBE2U complex activates MARCHF8 [SIGNOR; PMID 34199813]
133. UBC+UBE2V1 complex activates MARCHF8 [SIGNOR; PMID 34199813]
134. UBC+UBE2V2 complex activates MARCHF8 [SIGNOR; PMID 34199813]
135. UBC+UBE2W complex activates MARCHF8 [SIGNOR; PMID 34199813]
136. UBC+UBE2Z complex activates MARCHF8 [SIGNOR; PMID 34199813]
137. Signalling regulators without a cited paper, each activates MARCHF8: PPARGC1B, PTPA [KEGG]
138. Binding partners, no direction known: ACACB [KEGG]; PKLR [KEGG]; UBE2H [BioGRID, HINT; PMID 14722266, 30759391]

Intercellular roles and location: intracellular, transmembrane